amaranthin biosynthesis

Organisms with evidence: Nyctaginaceae, Celosia cristata, Oxybasis rubra
Source: PlantCyc 17.0

Identifier: PWY-5400
Pathway class: Betalaine Alkaloid Biosynthesis
Part of: superpathway of betalain biosynthesis
Linked pathways: cyclo-dopa 5-O-glucoside -> betacyanin biosynthesis
Expected taxonomic range: Fungi; Caryophyllales
References: PMID 12620337, 16247652, 15695438

Summary:
General background: Amaranthin belongs to and is the eponym for a major subgroup of betacyanins (see betacyanin biosynthesis) that have mostly been identified in the amaranth family. Only betacyanins contain a glucose moiety that may be further furnished with other molecules such as malonylate and hydroxycinnamic acids. Amaranthin (betanidin 5-O-β-glucuronosylglucoside) is a derivative of cyclo-DOPA-5-O-glucoside, an intermediate of the betacyanin biosynthesis that has glucuronic acid attached to the glucose moiety [PMID 12620337] [PMID 16247652]. About the pathway: The observed diversity of betacyanin structures is due to the frequently observed acylation and glucosylation of the aglycone betanidin or its precursor cyclo-DOPA. The 5-O-glucosylation of cyclo-DOPA is carried out by UDPG:cyclo-DOPA 5-O-glucosyltransferase [PMID 15695438] which constitutes the immediate precursor for the biosynthesis of amaranthin. The glucosylated cyclo-DOPA is further metabolized by a rather specific UDP-glucuronic acid: cyclo-DOPA 5-glucoside glucuronosyltransferase that adds glucuronic acid to the structure thus forming amaranthin. The enzyme has been shown not to accept betanidin glucoside indicating that the glucuronic acid is indeed introduced to the cyclo-DOPA-5-O-glucoside and before the condensation with betalamic acid takes place [PMID 16247652]. The last step in this biosynthesis concerns the further configuration with hydroxylcinnamic acids that leads to the respective compounds celosianin I (4-coumaroylamaranthin) and/or celosianin II (feruloylamaranthin). This enzyme, i.e. 1-O-hydroxycinnamoyl-β-glucose: amaranthin O-hydroxycinnamoyl transferase has been found specific for amaranthin and did not catalyze betanidin or its 6-O-glucoside gomphrenin I indicating the importance of the overall structure and glucuronic acid for that reaction.

Reaction steps:
1. cyclo-dopa 5-O-glucoside + UDP-α-D-glucuronate => H+ + cyclo-dopa glucuronosyl glucoside + UDP (EC 2.4.1; RXN-8484)
   enzyme: UDP-glucuronic acid: cyclo-DOPA 5-glucoside glucuronosyltransferase [Celosia cristata], gene not recorded; evidence: PMID 16247652. Note: The enzyme activity of UDP-glucuronic acid: cyclo-DOPA 5-glucoside glucuronosyltransferase has been detected in crude extracts from purple petals of feather cockscombs (Celosia cristata). The enzyme added glucuronic acid to 5-O-glucosylated cyclo-Dopa forming the corresponding glucuronosyl derivative. It has been demonstrated that the glucuronosyltransferase did not accept betanidin glucoside indicating that the glucuronic acid moity of amaranthin is introduced at the cyclo-Dopa glucoside step, i.e. before the condensation with betalamic acid takes place.
2. H+ + cyclo-dopa glucuronosyl glucoside + betalamate => amaranthin + H2O (RXN-8485; spontaneous)
3. amaranthin + 1-O-feruloyl-β-D-glucose => celosianin II + D-glucopyranose (EC 2.3.1; RXN-8493)
   enzyme: 1-O-hydroxycinnamoyl-β-glucose: amaranthin O-hydroxycinnamoyl transferase [Oxybasis rubra], gene not recorded. Note: The enzyme catalyzing the transfer of hydroxycinnamic acids to amaranthin to form either celosianin I (4-coumaroylamaranthin) or celosianin II (feruloylamaranthin), i.e. 1-O-hydroxycinnamoyl-β-glucose:amaranthin O-hydroxycinnamoyl transferase (HCA-transferase) was isolated, purified and characterized from cell cultures of Chenopodium rubrum. HCA-transferase was rather specific for amaranthin (15S-configuration) and also accepted isoamaranthin (15S-configuration) with a 3 times lower effectivity but did not metabolize related compounds such as betanidin or gomphrenin I indicating the importance of the glucuronic acid component of amaranthin for that reaction. The enzyme activity could be demonstrated in a number of families of the order Caryophyllales.
4. amaranthin + 1-O-(4-coumaroyl)-β-D-glucose => celosianin I + D-glucopyranose (EC 2.3.1; RXN-8492)
   enzyme: 1-O-hydroxycinnamoyl-β-glucose:amaranthin O-hydroxycinnamoyl transferase [Oxybasis rubra], gene not recorded. Note: The enzyme catalyzing the transfer of hydroxycinnamic acids to amaranthin to form either celosianin I (4-coumaroylamaranthin) or celosianin II (feruloylamaranthin), i.e. 1-O-hydroxycinnamoyl-β-glucose:amaranthin O-hydroxycinnamoyl transferase (HCA-transferase) was isolated, purified and characterized from cell cultures of Chenopodium rubrum. HCA-transferase was rather specific for amaranthin (15S-configuration) and also accepted isoamaranthin (15S-configuration) with a 3 times lower effectivity but did not metabolize related compounds such as betanidin or gomphrenin I indicating the importance of the glucuronic acid component of amaranthin for that reaction. The enzyme activity could be demonstrated in a number of families of the order Caryophyllales.
   follows step 2
